PFNs (Profilin homologs)
Signalling relations curated in SPIKE. Organism: Homo sapiens.
Profilin is important for spatially and temporally controlled growth of actin microfilaments, which is an essential process in cellular locomotion and cell shape changes. This restructuring of the actin cytoskeleton is essential for processes such as organ development, wound healing, and the hunting down of infectious intruders by cells of the immune system.

Family with members: PFN1, PFN2, PFN4, PFN3
Downstream: PFNs activates (+) Actin by physical interaction [Schluter 1997, PMID 9409807]